1-deoxypentalenic acid 11beta-hydroxylase
Rhea reaction RHEA:34619

Enzyme classification: EC 1.14.11.35, 1-deoxypentalenic acid 11beta-hydroxylase
Equation: 1-deoxypentalenate + 2-oxoglutarate + O2 = 1-deoxy-11beta-hydroxypentalenate + succinate + CO2
Left side:
- 1-deoxypentalenate: CHEBI:68650; formula C15H21O2, charge -1; SMILES C[C@@H]1CC[C@H]2C(C(=O)[O-])=C[C@@H]3CC(C)(C)C[C@@]132
- 2-oxoglutarate [2-oxoglutarate(2−)]: CHEBI:16810; formula C5H4O5, charge -2; SMILES O=C([O-])CCC(=O)C(=O)[O-]
- O2 [dioxygen]: CHEBI:15379; formula O2, charge 0; SMILES O=O
Right side:
- 1-deoxy-11beta-hydroxypentalenate [1-deoxy-11β-hydroxypentalenate]: CHEBI:70779; formula C15H21O3, charge -1; SMILES C[C@@H]1[C@H](O)C[C@H]2C(C(=O)[O-])=C[C@@H]3CC(C)(C)C[C@]312
- succinate [succinate(2−)]: CHEBI:30031; formula C4H4O4, charge -2; SMILES O=C([O-])CCC(=O)[O-]
- CO2 [carbon dioxide]: CHEBI:16526; formula CO2, charge 0; SMILES O=C=O
Reaction SMILES (left to right): [H][C@@]12CC[C@@H](C)[C@@]13CC(C)(C)C[C@@]3([H])/C=C\2C(=O)[O-].O=C([O-])CCC(=O)C(=O)[O-].O=O>>[H][C@@]12C[C@@H](O)[C@@H](C)[C@@]13CC(C)(C)C[C@@]3([H])/C=C\2C(=O)[O-].O=C([O-])CCC(=O)[O-].O=C=O
Status: approved, chemically balanced.
Cross-references: MetaCyc RXN-12651; KEGG R10157

Enzymes curated in Swiss-Prot (3 proteins, 3 organisms):
- Streptomyces avermitilis (strain ATCC 31267 / DSM 46492 / JCM 5070 / NBRC 14893 / NCIMB 12804 / NRRL 8165 / MA-4680): ptlH, 1-deoxypentalenic acid 11-beta-hydroxylase (Q82IZ1; experimental; PMID:16704250, PMID:17942405)
- Streptomyces arenae: pntH, 1-deoxypentalenic acid 11-beta-hydroxylase (E3VWI4)
- Streptomyces exfoliatus (Streptomyces hydrogenans): penH, 1-deoxypentalenic acid 11-beta-hydroxylase (E3VWK0)

Literature: PMID:17942405, PMID:16704250
